ANKRD23 (Homo sapiens): relations recorded in Comparative Toxicogenomics Database
Pathway Commons computed the links between genes from records about chemicals. Many just mean that two genes share a chemical or a treatment in the cited papers.

ANKRD23 has its expression controlled by TGFB1 [PMID 30165855].
ANKRD23 is affected by 17beta-estradiol [PMID 30165855]; acrylamide [PMID 32763439]; all-trans-retinoic acid [PMID 33167477]; hydroquinone O-beta-D-glucopyranoside [PMID 17103032]; iron dichloride [PMID 35984750]; sodium arsenite [PMID 29301061]; valproic acid [PMID 29154799].